Causal activity model. Organism: Mus musculus.

1. activity of Asnsd1 [mutant phenotype: PMID 32638637]
   occurs in: skeletal muscle [PMID 32638637]
   is causally upstream of or within adipose tissue development [mutant phenotype: PMID 32638637]

2. activity of Asnsd1 [mutant phenotype: PMID 32638637]
   is causally upstream of or within skeletal muscle organ development [mutant phenotype: PMID 32638637]

3. activity of Asnsd1 [direct assay: PMID 32638637]
   occurs in: skeletal muscle [PMID 32638637]

Gene products: Asnsd1

Model: Asnsd1 mouse PMID:32638637